Pathway figure: NFKB signal transduction pathway
Paper: Lycium L. flavonoids: extraction, purification, signal transduction pathways, and interactions with intestinal microbiota. Tian Lan, et al. NPJ Sci Food. 2026;10(NA). PMC13076785, F3
Automatic matches of the figure's words to Homo sapiens gene names (unchecked): RELA, SYT1, GORASP1, WNK1, CD40, ARHGEF7, ASCC1, H3P40, ICAM1, PTGER2, PTGS2, IL1A, IL1B, IL6, TNF, CCL2

Caption: NF-κB signal transduction pathway. Created with Integle
